N'-methyl-2-pyridone-5-carboxamide
Mus musculus, Comparative Toxicogenomics Database, MeSH C005211

Interactions in context:
- ACMSD protein affects the abundance of N'-methyl-2-pyridone-5-carboxamide (PMID 38374343)
- [ACMSD protein affects the metabolism of Niacin] which affects the abundance of N'-methyl-2-pyridone-5-carboxamide (PMID 38374343)
- LEPR affects the abundance of N'-methyl-2-pyridone-5-carboxamide (PMID 20567778)
